Pathway figure: Prioritizing Candidate Disease Metabolites Based on Global Functional Relationships between Metabolites in the Context of Metabolic Pathways
Paper: Prioritizing Candidate Disease Metabolites Based on Global Functional Relationships between Metabolites in the Context of Metabolic Pathways. Desi Shang, et al. PLoS One. 2014;9(8):e104934. PMC4143229, F1

Caption: We then map the known disease metabolites (seed nodes) and candidate metabolites into the above network. After that, we extend random walk with restart (RWR) method to this network. Finally, we can rank the candidate metabolites according to the steady probability of RWR.
